TRNA modification in Haemophilus influenzae (strain PittEE)

Class: tRNA modification

Member: tRNA-cytidine(32) 2-sulfurtransferase, gene ttcA (CGSHiEE_04405), UniProt A5UBX9, EC 2.8.1.-
  cytidine(32) in tRNA + S-sulfanyl-L-cysteinyl-[cysteine desulfurase] + AH2 + ATP => 2-thiocytidine(32) in tRNA + L-cysteinyl-[cysteine desulfurase] + A + AMP + diphosphate + H(+) [RHEA:57048]
  Cofactors: Mg(2+), [4Fe-4S] cluster
  Location: Cytoplasm
  Evidence for the pathway: by sequence model
